A KEGG ortholog group

Pathways
JAK-STAT signaling pathway (map04630)
Prolactin signaling pathway (map04917)

Functional classification
KEGG Orthology (KO) > Brite Hierarchies > Protein families: genetic information processing > Ubiquitin system
Ubiquitin system > Ubiquitin ligases (E3) > Multi subunit type E3 > Cul5 complex > Target recognizing subunit

This ortholog is suppressor of cytokine signaling 6/7.
KEGG ortholog K04699
Symbol: SOCS6_7

Genes in model organisms
Homo sapiens (human): SOCS7, SOCS6
Mus musculus (house mouse): Socs7, Socs6
Drosophila melanogaster (fruit fly): Socs44A, Socs16D
Rattus norvegicus (rat): Socs7, Socs6
Danio rerio (zebrafish): socs6b, socs7, socs6a

References
Kile BT et al. The SOCS box: a tale of destruction and degradation. Trends Biochem Sci 27:235-41 (2002) doi:10.1016/S0968-0004(02)02085-6
Banks AS et al. Deletion of SOCS7 leads to enhanced insulin action and enlarged islets of Langerhans. J Clin Invest 115:2462-71 (2005) doi:10.1172/JCI23853
Krebs DL et al. SOCS-6 binds to insulin receptor substrate 4, and mice lacking the SOCS-6 gene exhibit mild growth retardation. Mol Cell Biol 22:4567-78 (2002) doi:10.1128/MCB.22.13.4567-4578.2002
Bayle J et al. The E3 ubiquitin ligase HOIL-1 induces the polyubiquitination and degradation of SOCS6 associated proteins. FEBS Lett 580:2609-14 (2006) doi:10.1016/j.febslet.2006.03.093
